Pathway figure: TGFB1: Gentlemanly orchestrator in idiopathic pulmonary fibrosis (Review)
Paper: TGF-β1: Gentlemanly orchestrator in idiopathic pulmonary fibrosis (Review). Zhimin Ye, et al. Int J Mol Med. 2021 Jul;48(1):132. PMC8136122, F3
Automatic matches of the figure's words to Homo sapiens gene names (unchecked): SEMA3B, SEMA6A, SEMA7A, CCN2, B3GNT2, PIK3CA, PIK3CB, PIK3CD, PIK3CG, PIK3R3, PIK3R4, PIK3R5, PIK3R6, PIK3R1, PIK3R2, AKT1, PTK2B, MAPK8, MAPK9, MAPK10, AKT2, AKT3, FOS, FOSB, JUN, JUNB, JUND, TF

Caption: PI3K signaling pathway. TGF-β1 activates the PKB, JNK, and AKT signaling pathways through the PI3K signaling pathway, and also activates AP-1 to promote the production of tissue factor, which ultimately lead to the formation of idiopathic pulmonary fibrosis.
